5-hydroxyoctan-4-amine + NAD(+) + H2O = 5-hydroxyoctan-4-one + NH4(+) + NADH + H(+)
Rhea reaction RHEA:77043

Participants:
- 5-hydroxyoctan-4-amine [5-hydroxyoctan-4-aminium]: CHEBI:195506; formula C8H20NO, charge 1; SMILES CCCC([NH3+])C(O)CCC
- NAD(+) [NAD(1−)]: CHEBI:57540; formula C21H26N7O14P2, charge -1; SMILES NC(=O)c1ccc[n+]([C@@H]2O[C@H](COP(=O)([O-])OP(=O)([O-])OC[C@H]3O[C@@H](n4cnc5c(N)ncnc54)[C@H](O)[C@@H]3O)[C@@H](O)[C@H]2O)c1
- H2O [water]: CHEBI:15377; formula H2O, charge 0; SMILES O
- 5-hydroxyoctan-4-one [5-Hydroxy-4-octanone]: CHEBI:179933; formula C8H16O2, charge 0; SMILES CCCC(=O)C(O)CCC
- NH4(+) [ammonium]: CHEBI:28938; formula H4N, charge 1; SMILES [NH4+]
- NADH [NADH(2−)]: CHEBI:57945; formula C21H27N7O14P2, charge -2; SMILES NC(=O)C1=CN([C@@H]2O[C@H](COP(=O)([O-])OP(=O)([O-])OC[C@H]3O[C@@H](n4cnc5c(N)ncnc54)[C@H](O)[C@@H]3O)[C@@H](O)[C@H]2O)C=CC1
- H(+) [hydron]: CHEBI:15378; formula H, charge 1; SMILES [H+]
Reaction SMILES (left to right): CCCC([NH3+])C(O)CCC.NC(=O)C1=CC=C[N+]([C@@H]2O[C@H](COP(=O)([O-])OP(=O)([O-])OC[C@H]3O[C@@H](N4C=NC5=C4N=CN=C5N)[C@H](O)[C@@H]3O)[C@@H](O)[C@H]2O)=C1.[H]O[H]>>CCCC(=O)C(O)CCC.[H][N+]([H])([H])[H].NC(=O)C1=CN([C@@H]2O[C@H](COP(=O)([O-])OP(=O)([O-])OC[C@H]3O[C@@H](N4C=NC5=C4N=CN=C5N)[C@H](O)[C@@H]3O)[C@@H](O)[C@H]2O)C=CC1.[H+]
Status: approved, chemically balanced.
Comment: Published in: Itoh, N., Yachi, C. and Kudome, T. Determining a novel NAD+-dependent amine dehydrogenase with a broad substrate range from Streptomyces virginiae IFO 12827: purification and characterization. Journal of Molecular Catalysis B: Enzymatic 10 (2000) 281–290. DOI:10.1016/S1381-1177(00)00111-9

Enzymes curated in Swiss-Prot (1 proteins, 1 organisms):
- Streptomyces virginiae (Streptomyces cinnamonensis): ADK75_29445, Amine dehydrogenase (A0A0L8M630; experimental)
